Reaction: H2O + Methylglyoxal + 3-Acetylpyridine-adenine dinucleotide <-> Pyruvate + H+ + Reduced 3-acetylpyridine-adenine dinucleotide (SABIO-RK)
MetaNetX Reaction: MNXR129371

Ovis aries: 2-oxoaldehyde dehydrogenase (NAD+) (EC 1.2.1.23). Source: Alpha-keto aldehyde dehydrogenase, an enzyme that catalyzes the enzymic oxidation of methylglyoxal to pyruvate (PMID 4383524).
  - H2O + Methylglyoxal + 3-Acetylpyridine-adenine dinucleotide => Pyruvate + H+ + Reduced 3-acetylpyridine-adenine dinucleotide; tissue liver; rate law Michaelis-Menten; pH 8.5, 30 °C; Vmax 4.5e-07 mol s^-1 g^-1, concentration(unknown compound) 0.1 mg/ml, Km(3-Acetylpyridine-adenine dinucleotide) 0.001 M, concentration(3-Acetylpyridine-adenine dinucleotide) 3.4e-05 to 0.00052 M, concentration(Methylglyoxal) 0.0046 M